Pathway: S-adenosyl-L-methionine biosynthesis
Organism: Rhodopirellula baltica (strain DSM 10527 / NCIMB 13988 / SH1)

Class: Amino-acid biosynthesis

Sub-pathway: S-adenosyl-L-methionine from L-methionine
Step 1 of 1: S-adenosylmethionine synthase, gene metK (RB5444), UniProt Q7URU7, EC 2.5.1.6
  L-methionine + ATP + H2O = S-adenosyl-L-methionine + phosphate + diphosphate [RHEA:21080]
  Cofactors: Mg(2+), K(+)
  Location: Cytoplasm
  Evidence for the pathway: by sequence model
